Candidate Homo sapiens genes, from OCR of the figure and alias matching: CTNNB1, LEF1, IGF1
Candidate Mus musculus genes, from OCR of the figure and alias matching: Ctnnb1, Lef1, Igf1

Caption: A suggested mechanism by which nonanal induces the growth factors expression in DPCs via the cAMP signaling pathway. As shown in a schematic illustration, stimulation of the cAMP signaling pathway in response to nonanal increases levels of growth factors such as VEGF, KGF, and IGF-1. The detailed molecular mechanism by which cAMP-mediated growth factor secretion increases needs further investigation. Interestingly, β -catenin and LEF1 levels did not increase in response to nonanal treatment.
Paper: Nonanal Stimulates Growth Factors via Cyclic Adenosine Monophosphate (cAMP) Signaling in Human Hair Follicle Dermal Papilla Cells. Soyoon Park, et al. Int J Mol Sci. 2020 Nov;21(21):8054. PMC7662673, F8
Pathway figure: Suggested mechanism by which nonanal induces the growth factors expression in DPCs via the cAMP signaling pathway
